MNXR194733: (RS)-1-benzyl-1,2,3,4-tetrahydroisoquinoline N-methyltransferase

Reaction: S-adenosyl-L-homocysteine (MNXM1102167) + H(+) (MNXM1) + reticuline (MNXM80727) = (S)-S-adenosyl-L-methionine (MNXM1363766) + norreticuline (MNXM64954)
Mass and charge balanced.
EC numbers: 2.1.1.115 ((RS)-1-benzyl-1,2,3,4-tetrahydroisoquinoline N-methyltransferase)

The same reaction in each source database:
- SABIO-RK 15264: S-Adenosyl-L-methionine + (R,S)-Norreticuline = S-Adenosyl-L-homocysteine + Reticuline
